Tuba3b (MGI:MGI:1095408)
GO-CAM causal activity model. Organism: Mus musculus.

Annotated activities:
- Tuba3b acts causally upstream of or within male germ-line stem cell population maintenance [PMID 34326397]
- Tuba3b has no recorded molecular function [GO_REF:0000015]